Organism: Arabidopsis thaliana
Source: AraCyc 15.0

Steps:
1. fructose 1,6-bisphosphate + H2O => β-D-fructofuranose 6-phosphate + phosphate (EC 3.1.3.11)
   enzyme: fructose 1,6-bisphosphatase, encoded by HCEF1 (AT3G54050.1); evidence: curator inference, PMID 15448173
   enzyme: fructose-bisphosphatase, encoded by AT5G64380.1; evidence: computational
   enzyme: fructose-1,6-bisphosphatase, encoded by FINS1 (AT1G43670.1); evidence: experimental, PMID 21253566, 10998187
   follows step 2
2. ATP + β-D-fructofuranose 6-phosphate => H+ + ADP + fructose 1,6-bisphosphate (EC 2.7.1.11)
   enzyme: 6-phosphofructokinase, encoded by AT4G29220.1, AT5G56630.1, AT4G32840.1, AT4G26270.1, AT5G61580.1; evidence: computational, experimental, PMID 17485088
   enzyme: 6-phosphofructokinase, encoded by AT4G27600.1, AT1G06730.1, AT5G47810.1, AT2G22480.1, AT1G19600.1; evidence: computational
3. fructose 1,6-bisphosphate <=> glycerone phosphate + D-glyceraldehyde 3-phosphate (EC 4.1.2.13)
   enzyme: fructose-bisphosphate aldolase, encoded by AT2G01140.1; located in mitochondrion, chloroplast; evidence: computational, experimental, PMID 15465053
   enzyme: fructose-bisphosphate aldolase, encoded by AT4G26520.1, AT4G26530.1; evidence: author statement, computational, PMID 16797112
   enzyme: fructose-bisphosphate aldolase, encoded by AT2G21330.1, AT4G38970.1; located in chloroplast, chloroplast stroma; evidence: computational
   enzyme: fructose-bisphosphate aldolase, encoded by AT5G03690.1, AT2G36460.1, AT3G52930.1; evidence: computational
4. glycerone phosphate <=> D-glyceraldehyde 3-phosphate (EC 5.3.1.1)
   enzyme: triose-phosphate isomerase, encoded by AT3G55440.1; inhibited by glutathione disulfide; evidence: experimental, PMID 12881492
   enzyme: triose-phosphate isomerase, encoded by AT2G21170.1; located in chloroplast; evidence: computational, experimental, PMID 20097871
5. D-glyceraldehyde 3-phosphate + phosphate + NAD+ <=> H+ + 1,3-bisphospho-D-glycerate + NADH (EC 1.2.1.12)
   enzyme: glyceraldehyde-3-phosphate dehydrogenase (phosphorylating), encoded by GapC-2 (AT1G13440.1), CP12-2 (AT3G62410.1); evidence: computational
   enzyme: glyceraldehyde-3-phosphate dehydrogenase (phosphorylating), encoded by GapC-1 (AT3G04120.1); evidence: author statement, PMID 3055302
   enzyme: glyceraldehyde-3-phosphate dehydrogenase, encoded by GapA-1 (AT3G26650.1); located in chloroplast; evidence: author statement, computational, experimental, PMID 16258009, 3055302. Note: The A4-GADPH protein complex has a much lower affinity for NADH, but, this enzymatic activity is not subject to redox-mediated regulation and may potentially play a part in dark metabolism in chloroplasts [PMID 17031544, 4144055].
   enzyme: glyceraldehyde-3-phosphate dehydrogenase (NAD(H)-dependent, encoded by GapA-2 (AT1G12900.1) + GapB (AT1G42970.1), GapA-1 (AT3G26650.1) + GapB (AT1G42970.1); located in chloroplast; evidence: author statement, PMID 17031544. Note: The AB-GADPH protein complex has a much lower affinity for NADH, but, this enzymatic activity is not subject to redox-mediated regulation and may potentially play a part in dark metabolism in chloroplasts [PMID 17031544, 4144055].
   enzyme: glyceraldehyde-3-phosphate dehydrogenase (NAD(H)-dependent), encoded by GapA-2 (AT1G12900.1); located in chloroplast; evidence: author statement, PMID 17031544. Note: The A4-GADPH protein complex has a much lower affinity for NADH, but, this enzymatic activity is not subject to redox-mediated regulation and may potentially play a part in dark metabolism in chloroplasts [PMID 17031544, 4144055].
   enzyme: glyceraldehyde-3-phosphate dehydrogenase, encoded by GapCp-1 (AT1G79530.1), GapCp-2 (AT1G16300.1); located in plastid; evidence: experimental, PMID 19675149
   enzyme: glyceraldehyde 3-phosphate dehydrogenase, encoded by AT1G12900.5; evidence: computational
   follows step 3
6. 1,3-bisphospho-D-glycerate + ADP <=> 3-phospho-D-glycerate + ATP (EC 2.7.2.3)
   enzyme: phosphoglycerate kinase, encoded by PGK (AT1G79550.1); evidence: computational, PMID 10520454
   enzyme: phosphoglycerate kinase, encoded by AT3G12780.1, AT1G56190.1; evidence: computational
7. 3-phospho-D-glycerate <=> 2-phospho-D-glycerate (EC 5.4.2.11)
   enzyme: 2,3-bisphosphoglycerate-independent phosphoglycerate mutase, encoded by AT3G08590.1, AT1G09780.1; evidence: computational
   enzyme: catalytic, encoded by AT1G22170.1; evidence: computational
   enzyme: AT3G26780.1, encoded by AT3G26780.1; evidence: computational
   enzyme: AT1G78050, encoded by AT1G78050.1; evidence: computational
8. 3-phospho-D-glycerate <=> 2-phospho-D-glycerate (EC 5.4.2.12)
   enzyme: 2,3-bisphosphoglycerate-independent phosphoglycerate mutase, encoded by AT1G09780.1, AT3G08590.1; evidence: computational
   enzyme: AT3G30841, encoded by AT3G30841.1; evidence: computational
   enzyme: AT4G09520, encoded by AT4G09520.1; evidence: computational
   follows step 6
9. 2-phospho-D-glycerate <=> phosphoenolpyruvate + H2O (EC 4.2.1.11)
   enzyme: enolase, encoded by AT2G36530.1; evidence: experimental, PMID 12032082
   enzyme: phosphopyruvate hydratase, encoded by AT1G74030.1; located in plastid; evidence: computational, experimental, PMID 19223001
   enzyme: phosphopyruvate hydratase, encoded by AT2G29560.1; evidence: computational
   follows step 7
10. H+ + phosphoenolpyruvate + ADP => pyruvate + ATP (EC 2.7.1.40; location: chloroplast stroma, cytosol)
   enzyme: pyruvate kinase, encoded by PKp1 (AT3G22960.1) + PKp3 (AT1G32440.1); cofactors: Mg2+, K+; activated by D-gluconate 6-phosphate; inhibited by L-glutamate, oxalate; Km ADP 303.6 µM, phosphoenolpyruvate 118.6 µM; located in chloroplast stroma; evidence: experimental, PMID 17557808
   enzyme: pyruvate kinase, encoded by AT3G04050.1, AT3G25960.1, AT3G49160.1, AT3G55650.1, AT3G55810.1, AT5G08570.1, AT2G36580.1, AT3G52990.1, AT5G63680.1, AT4G26390.1, AT5G56350.1; evidence: computational
   enzyme: pyruvate kinase, encoded by PKp1 (AT3G22960.1) + PKp2 (AT5G52920.1); cofactors: Mg2+, K+; Km ADP 113.9 µM, phosphoenolpyruvate 75.1 µM; located in chloroplast stroma; evidence: experimental, PMID 17557808
   follows step 11
11. H2O + pyruvate + ATP => 2 H+ + phosphate + phosphoenolpyruvate + AMP (EC 2.7.9.2)
   no enzyme is linked to this step in the database

Genes (58): HCEF1, AT5G64380, FBP, PFK1, NARA5, PFK7, AT1G06730, PFK2, PFK5, PFK6, PFK3, PFK4, AT1G19600, PDE345, FBA7, FBA1, FBA4, FBA2, FBA6, FBA8, FBA5, TPI, TIM, GAPC2, GAPC1, GAPA, GAPA-2, GAPB, GAPCP-1, GAPCP-2, CP12-2, PGK, PGK1, AT1G56190, iPGAM2, AT1G22170, iPGAM1, MEF14, PGM, AT3G30841, AT4G09520, LOS2, ENO1, ENOC, PKP-ALPHA, PKp3, AT3G04050, AT3G25960, AT3G49160, PKP-BETA1, AT3G55650, AT3G55810, AT5G08570, AT2G36580, AT3G52990, AT5G63680, AT4G26390, AT5G56350

The pathway described above is: glycolysis II (from fructose 6-phosphate)

Identifier: PWY-5484
Pathway class: Glycolysis
Linked pathways: pyruvate -> Amino Acid Biosynthesis -> pyruvate decarboxylation to acetyl CoA; β-D-glucose 6-phosphate -> pentose phosphate pathway -> starch degradation II
Evidence: experimental
References: PMID 12881492, 17485088

Summary:
General Background

Glycolysis, which was first studied as a pathway for the utilization of glucose, is one of the components of central metabolism, the other two being the pentose phosphate pathway and the TCA cycle I (prokaryotic). As such, its functioning is essential under all conditions of growth because it produces six (β-D-glucose 6-phosphate, β-D-fructofuranose 6-phosphate, dihydroxyacetone phosphate, 3-phospho-D-glycerate, phosphoenolpyruvate, and pyruvate) of the 13 precursor metabolites that are the starting materials for the biosynthesis of building blocks for macromolecules and other needed small molecules. Glycolysis can be found, if at least in part, in all organisms.

Glycolysis has evolved to fulfill two essential functions:

i) it oxidizes hexoses to generate ATP, reductants and pyruvate, and

ii) being an amphibolic pathway (pathway that involves both catabolism and anabolism), it can reversibly produce hexoses from various low-molecular weight molecules.

Because various degradation pathways feed into glycolysis at many different points, glycolysis or portions of it run in the forward or reverse direction, depending on the carbon source being utilized, in order to satisfy the cell's need for precursor metabolites and energy. This switching of direction is possible because all but two of the enzymatic reactions comprising glycolysis are reversible, and the conversions catalyzed by the two exceptions are rendered functionally reversible by other enzymes (fructose-1,6-bisphosphatase and phosphoenolpyruvate synthetase) that catalyze different irreversible reactions flowing in the opposite direction.

About This Pathway

The standard glycolysis pathway (glycolysis I (from glucose 6-phosphate)) depicts the sugar input into the pathway as glucose. However, the glycolysis pathway is utilized for the degradation of many different types of sugars.

This partial depiction of the glycolysis pathway is used with substrates other than glucose, such as D-allose, L-sorbopyranose, D-mannitol, D-sorbitol, D-mannose and sucrose, which are processed into β-D-fructofuranose 6-phosphate. D-fructose-6-phosphate enters glycolysis and is processed to the end product pyruvate, which is often fermented further into fermentation products such as ethanol, lactate and acetate.
